Organism: Pongo pygmaeus (Bornean orangutan)

Member: Tafazzin, gene TAFAZZIN, UniProt Q6IV82, EC 2.3.1.-
  a 1-acyl-sn-glycero-3-phosphate + a 1,2-diacyl-sn-glycero-3-phospho-(1'-sn-glycerol) <=> 1-acyl-sn-glycero-3-phospho-(1'-sn-glycerol) + a 1,2-diacyl-sn-glycero-3-phosphate [RHEA:67748]
  1-hexadecanoyl-2-(9Z,12Z-octadecadienoyl)-sn-glycero-3-phospho-(1'-sn-glycerol) + 1-(9Z-octadecenoyl)-sn-glycero-3-phosphate <=> 1-(9Z)-octadecenoyl-2-(9Z,12Z)-octadecadienoyl-sn-glycero-3-phosphate + 1-hexadecanoyl-sn-glycero-3-phospho-(1'-sn-glycerol) [RHEA:67752]
  1'-[1,2-diacyl-sn-glycero-3-phospho],3'-[1-acyl-sn-glycero-3-phospho]-glycerol + a 1,2-diacyl-sn-glycero-3-phosphocholine <=> a cardiolipin + a 1-acyl-sn-glycero-3-phosphocholine [RHEA:33731]
  1-hexadecanoyl-2-(9Z,12Z-octadecadienoyl)-sn-glycero-3-phosphocholine + 1-hexadecanoyl-sn-glycero-3-phosphocholine <=> 2-(9Z,12Z-octadecadienoyl)-sn-glycero-3-phosphocholine + 1,2-dihexadecanoyl-sn-glycero-3-phosphocholine [RHEA:68988]
  1,2-di-(9Z-octadecenoyl)-sn-glycero-3-phosphocholine + 1-hexadecanoyl-sn-glycero-3-phosphocholine <=> 1-hexadecanoyl-2-(9Z-octadecenoyl)-sn-glycero-3-phosphocholine + 1-(9Z-octadecenoyl)-sn-glycero-3-phosphocholine [RHEA:43816]
  Location: Mitochondrion outer membrane; Peripheral membrane protein; Intermembrane side. Mitochondrion inner membrane; Peripheral membrane protein; Intermembrane side
  Function: Acyltransferase required to remodel newly synthesized phospholipid cardiolipin (1',3'-bis-[1,2-diacyl-sn-glycero-3-phospho]-glycerol or CL), a key component of the mitochondrial inner membrane, with tissue specific acyl chains necessary for adequate mitochondrial function (By similarity). Its role in cellular physiology is to improve mitochondrial performance (By similarity). CL is critical for the coassembly of lipids and proteins in mitochondrial membranes, for instance, remodeling of the acyl groups of CL in the mitochondrial inner membrane affects the assembly and stability of respiratory chain complex IV and its supercomplex forms (By similarity). Catalyzes the transacylation between phospholipids and lysophospholipids, with the highest rate being between phosphatidylcholine (1,2-diacyl-sn-glycero-3-phosphocholine or PC) and CL. Catalyzes both 1-acyl-sn-glycero-3-phosphocholine (lysophosphatidylcholine or LPC) reacylation and PC-CL transacylation, that means, it exchanges acyl groups between CL and PC by a combination of forward and reverse transacylations. Also catalyzes transacylations between other phospholipids such as phosphatidylethanolamine (1,2-diacyl-sn-glycero-3-phosphoethanolamine or PE) and CL, between PC and PE, and between PC and phosphatidate (1,2-diacyl-sn-glycero-3-phosphate or PA), although at lower rate. Not regiospecific, it transfers acyl groups into any of the sn-1 and sn-2 positions of the monolysocardiolipin (MLCL), which is an important prerequisite for uniformity and symmetry in CL acyl distribution. Cannot transacylate dilysocardiolipin (DLCL), thus, the role of MLCL is limited to that of an acyl acceptor. CoA-independent, it can reshuffle molecular species within a single phospholipid class. Redistributes fatty acids between MLCL, CL, and other lipids, which prolongs the half-life of CL. Its action is completely reversible, which allows for cyclic changes, such as fission and fusion or bending and flattening of the membrane. Hence, by contributing to the flexibility of the lipid composition, it plays an important role in the dynamics of mitochondria membranes. Essential for the final stage of spermatogenesis, spermatid individualization (By similarity). Required for the initiation of mitophagy (By similarity). Required to ensure progression of spermatocytes through meiosis (By similarity).
  Evidence for the pathway: by similarity

Pathway: Phospholipid metabolism in Pongo pygmaeus (Bornean orangutan).
